Type: synthetic organic

Targets:
1. histone deacetylase 1 [HDAC1] (inhibitor, inhibition; pKi 8.1; human; PMID 20139990)
2. histone deacetylase 2 [HDAC2] (inhibitor, inhibition; pKi 7.5; human; PMID 20139990)
3. histone deacetylase 3 [HDAC3] (inhibitor, inhibition; pKi 6.6; human; PMID 20139990)

Ligand: mocetinostat